Organism: Shigella sonnei (strain Ss046)

Sub-pathway: 4-aminobutanal from putrescine (transaminase route)
Step 1 of 1: Putrescine aminotransferase, gene patA (SSON_3211), UniProt Q3YXH0, EC 2.6.1.82, 2.6.1.29
  an alkane-alpha,omega-diamine + 2-oxoglutarate => an omega-aminoaldehyde + L-glutamate [RHEA:18217]
  putrescine + 2-oxoglutarate => 1-pyrroline + L-glutamate + H2O [RHEA:12268]
  cadaverine + 2-oxoglutarate => 5-aminopentanal + L-glutamate [RHEA:61624]
  Cofactors: pyridoxal 5'-phosphate
  Evidence for the pathway: by sequence model

Sub-pathway: 4-aminobutanoate from 4-aminobutanal
Step 1 of 1: Gamma-aminobutyraldehyde dehydrogenase, gene patD (SSON_1693), UniProt Q3Z1H6, EC 1.2.1.19, 1.2.1.-
  4-aminobutanal + NAD(+) + H2O => 4-aminobutanoate + NADH + 2 H(+) [RHEA:19105]
  5-aminopentanal + NAD(+) + H2O => 5-aminopentanoate + NADH + 2 H(+) [RHEA:61632]
  Evidence for the pathway: by sequence model

Sub-pathway: 4-aminobutanoate from putrescine
Step 4 of 4: Gamma-glutamyl-gamma-aminobutyrate hydrolase, gene puuD (SSON_1842), UniProt Q3Z146, EC 3.5.1.94
  4-(gamma-L-glutamylamino)butanoate + H2O = 4-aminobutanoate + L-glutamate [RHEA:19737]
  Function: Involved in the breakdown of putrescine via hydrolysis of the gamma-glutamyl linkage of gamma-glutamyl-gamma-aminobutyrate.

Pathway: putrescine degradation (amine and polyamine degradation) in Shigella sonnei (strain Ss046).
